A human disease entry

## Genes
* (PRLTS1) HSD17B4 (hydroxysteroid 17-beta dehydrogenase 4)
* (PRLTS2) HARS2 (histidyl-tRNA synthetase 2, mitochondrial)
* (PRLTS3) CLPP (caseinolytic mitochondrial matrix peptidase proteolytic subunit)
* (PRLTS4) LARS2 (leucyl-tRNA synthetase 2, mitochondrial)
* (PRLTS5) TWNK (twinkle mtDNA helicase)
* (PRLTS6) ERAL1 (Era like 12S mitochondrial rRNA chaperone 1)
* (PRLTS7) DAP3 (death associated protein 3)

## Pathways
* Aminoacyl-tRNA biosynthesis (hsa00970)
* Primary bile acid biosynthesis (hsa00120)

The disease described above: Perrault syndrome
KEGG disease H02095
Category: Congenital malformation

Perrault syndrome is a genetically and clinically heterogeneous autosomal-recessive condition characterized by sensorineural hearing loss and ovarian failure. Previously mutations have been described in different genes, mostly related to mitochondrial proteostasis.

## Classification
* Human diseases in ICD-11 classification > 20 Developmental anomalies > Multiple developmental anomalies or syndromes > LD2H  Syndromic genetic deafness

## Cross-references
* ICD-11: LD2H.Y
* MeSH: C537286
* OMIM: 233400 614926 614129 615300 616138 617565 621101

## References
* Fiumara A et al. Perrault syndrome: evidence for progressive nervous system involvement. Am J Med Genet A 128A:246-9 (2004) PMID:15216544 [PRLTS1]
* Pierce SB et al. Mutations in mitochondrial histidyl tRNA synthetase HARS2 cause ovarian dysgenesis and sensorineural hearing loss of Perrault syndrome. Proc Natl Acad Sci U S A 108:6543-8 (2011) PMID:21464306 [PRLTS2]
* Jenkinson EM et al. Perrault syndrome is caused by recessive mutations in CLPP, encoding a mitochondrial ATP-dependent chambered protease. Am J Hum Genet 92:605-13 (2013) PMID:23541340 [PRLTS3]
* Pierce SB et al. Mutations in LARS2, encoding mitochondrial leucyl-tRNA synthetase, lead to premature ovarian failure and hearing loss in Perrault syndrome. Am J Hum Genet 92:614-20 (2013) PMID:23541342 [PRLTS4]
* Morino H et al. Mutations in Twinkle primase-helicase cause Perrault syndrome with neurologic features. Neurology 83:2054-61 (2014) PMID:25355836 [PRLTS5]
* Chatzispyrou IA et al. A homozygous missense mutation in ERAL1, encoding a mitochondrial rRNA chaperone, causes Perrault syndrome. Hum Mol Genet 26:2541-2550 (2017) PMID:28449065 [PRLTS6]
* Smith TB et al. Bi-allelic variants in DAP3 result in reduced assembly of the mitoribosomal small subunit with altered apoptosis and a Perrault-syndrome-spectrum phenotype. Am J Hum Genet 112:59-74 (2025) PMID:39701103 [PRLTS7]
